MNXR152649: Catechol 2 3 dioxygenase m xylene

Reaction: 3-methylcatechol (MNXM1064) + O2 (MNXM735438) = 2-Hydroxy-6-keto-2,4-heptadienoate (MNXM728371)
Not balanced or not checked.
Compounds:
- 3-methylcatechol (MNXM1064; chebi:18404), C7H8O2, charge 0, SMILES CC1=CC=CC(O)=C1O
- O2 (MNXM735438; chebi:15379), O2, charge 0, SMILES O=O
- 2-Hydroxy-6-keto-2,4-heptadienoate (MNXM728371; biggM:cchoxod)
EC numbers: 1.13.11.-; 1.13.11.2 (catechol 2,3-dioxygenase); 1.13.11.39 (biphenyl-2,3-diol 1,2-dioxygenase)

The same reaction in each source database:
- BiGG 3MCAT23DOX (Catechol 2 3 dioxygenase m xylene): H+ + 2-Hydroxy-6-keto-2,4-heptadienoate = O2 O2 + 3-Methylcatechol
